# Calicheamicin orsellinate moiety biosynthesis, malonyl-CoA => orsellinate-ACP => 5-iodo-2,3-dimethoxyorsellinate-ACP
KEGG module M00834
Class: Pathway modules > Biosynthesis of terpenoids and polyketides > Enediyne biosynthesis

## Reaction steps
(1) Malonyl-CoA => Orsellinate-[acp]. Acetyl-CoA + 3 Malonyl-CoA + Acyl-carrier protein <=> Orsellinate-[acp] + 4 CoA + 3 CO2 + H2O (R11412, EC 2.3.1.-); catalysed by orsellinic acid synthase (calO5, K21254).
(2) Orsellinate-[acp] => 2-Methoxyorsellinate-[acp]. S-Adenosyl-L-methionine + Orsellinate-[acp] <=> S-Adenosyl-L-homocysteine + 2-Methoxyorsellinate-[acp] (R11413, EC 2.1.1.-); catalysed by orsellinic acid C2-O-methyltransferase (calO6, K21255).
(3) 2-Methoxyorsellinate-[acp] => 5-Iodo-2-methoxyorsellinate-[acp]. 2-Methoxyorsellinate-[acp] + Iodide <=> 5-Iodo-2-methoxyorsellinate-[acp] (R11414); catalysed by flavin-dependent halogenase (calO3, K21256).
(4) 5-Iodo-2-methoxyorsellinate-[acp] => 3-Hydroxy-5-iodo-2-methoxyorsellinate-[acp]. 5-Iodo-2-methoxyorsellinate-[acp] <=> 3-Hydroxy-5-iodo-2-methoxyorsellinate-[acp] (R11415, EC 1.14.-.-); catalysed by orsellenic acid P450 oxidase (calO2, K21257).
(5) 3-Hydroxy-5-iodo-2-methoxyorsellinate-[acp] => 5-Iodo-2,3-dimethoxyorsellinate-[acp]. S-Adenosyl-L-methionine + 3-Hydroxy-5-iodo-2-methoxyorsellinate-[acp] <=> S-Adenosyl-L-homocysteine + 5-Iodo-2,3-dimethoxyorsellinate-[acp] (R11416, EC 2.1.1.-); catalysed by orsellinic acid C3-O-methyltransferase (calO1, K21258).

## Required orthologs, block by block
(1) orsellinic acid synthase (calO5, K21254)
(2) orsellinic acid C2-O-methyltransferase (calO6, K21255)
(3) flavin-dependent halogenase (calO3, K21256)
(4) orsellenic acid P450 oxidase (calO2, K21257)
(5) orsellinic acid C3-O-methyltransferase (calO1, K21258)

## Logical definition
K21254 K21255 K21256 K21257 K21258

## Organisms with the complete set
  1 genomes: Bacteria 1
  Including Salinispora arenicola

## Pathways
  Biosynthesis of enediyne antibiotics (map01059)
  Metabolic pathways (map01100)
  Biosynthesis of secondary metabolites (map01110)
